Curated chemical-gene interactions, Comparative Toxicogenomics Database
Organism: Homo sapiens

The compound results in decreased activity of protein:
- F10 (PMID 21732671)

Effects on cell and tissue processes:
- the compound inhibits the reaction [Adenosine Diphosphate results in increased platelet aggregation], in Blood Platelets (PMID 21732671)
- the compound inhibits the reaction [Arachidonic Acid results in increased platelet aggregation], in Blood Platelets (PMID 21732671)

Compound: mangiferin heptasulfate (MeSH C561589)
